EC 2.7.1.52: fucokinase (BRENDA) (part 2 of 2)
Reaction: ATP + L-fucose = ADP + beta-L-fucose 1-phosphate

Crystal structure:
- hanging drop vapor diffusion method, using 20% (w/v) PEG 3350 as precipitant, 200 mM trisodium citrate pH 8.3; Bacteroides fragilis [Cheng 2014]
- purified apo-enzyme, mixing of 10 mg/ml protein in 10 mM Tris-HCl pH 7.5 with 9% w/v PEG 6K, 5% v/v ethylene glycol, 5% v/v glycerol, 25 mM HEPES pH 7.5, 2% tert-butanol, 1 mM MgCl2, 1mM MnCl2, 24°C, 20-30 days, X-ray diffraction structure determination and analysis at 2.6 A resolution; Vitis vinifera [Quirk 2012]

Cloning:
- expressed in Escherichia coli BL21(DE3) cells; Bacteroides fragilis, Mortierella alpina [Cheng 2014, Wang 2016, Ohashi 2017]
- expressed in Escherichia coli BL21star(DE3) cells; Bacteroides fragilis [Chin 2016]
- expression as fusion protein with maltose-binding protein in Escherichia coli strain BL21 (DE3); Vitis vinifera [Quirk 2012]
- expression in Escherichia coli with chaperones GroEL, GroES; Arabidopsis thaliana [Kotake 2008]
- expression of full-length protein and a deletion mutant lacking the first 363 amino acids of the N-terminus are expressed in Escherichia coli BL21 cells. Both proteins display fucokinase activity. Identification of amino acid sequence; Homo sapiens [Hinderlich 2002]
- functional expression of HA-tagged FKP in Saccharomyces cerevisiae strain W303-1A, the biosynthesis of GDP-D-Ara in the recombinant Saccharomyces cerevisiae strain harboring the FKP gene can occur through a mechanism akin to that of GDP-L-Fuc via the salvage pathway. Expression of a loss-of-function FKP mutant in yeast; Bacteroides fragilis [Liu 2011]
- two different transcripts of 3057 and 3270 base pairs expressed in COS-7 cells, only the longer splice variant is enzymatically active; Mus musculus [Niittymaki 2004]

Purification:
- His Trap column chromatography; Bacteroides fragilis [Ohashi 2017]
- Ni-affinity column chromatography and Superdex G200 gel filtration; Bacteroides fragilis [Cheng 2014]
- nickel affinity column chromatography; Mortierella alpina [Wang 2016]
- partial; Sus scrofa [Ishihara 1968]
- recombinant maltose-binding protein fusion protein from Escherichia coli strain BL21(DE3) by amylose affinity chromatography, cleavage of the tag by Genease I protease, followed by guanosine affinity chromatography and ultrafiltration; Vitis vinifera [Quirk 2012]
- recombinant protein with His-tag and fused to thioredoxin, partial purification; Arabidopsis thaliana [Kotake 2008]

Application:
- analysis (development of an alternative way of labeling of fucosylated structures by metabolic engineering for the identification of fucosylated glycoproteins, using a chemoenzymatic approach. In this approach, the activities of Bacteroides fragilis 9343 L-fucokinase/guanosine-5'-diphosphate-Fuc pyrophosphorylase and human alpha1,3-fucosyltransferase 9 are combined in a Namalwa cellular model, the system can be applied to labeling of alkyne-modified fucosylated glycoproteins, e.g. for labeling of alkynyl fucose containing glycans, N-linked glycosylation site mapping and fucosylated glycoprotein identification by IGOT-LC-MS analysis, overview); Bacteroides fragilis [Liu 2012]
- synthesis (the enzyme is a valuable biochemical tool to prepare activated L-fucose derivatives for fucosylation reactions, enzyme is valuable for the formation of radiolabeled fucose 1-phosphate); Sus scrofa [Park 1998]

Names used:
- two splicing variants with slightly different molecular weights, only long variant was found to be active; Mus musculus [Niittymaki 2004]
- ATP:6-deoxy-beta-L-galactose 1-phosphotransferase; Mus musculus, Rattus rattus [Miller 2005, Niittymaki 2004]
- ATP:6-deoxy-L-galactose 1-phospho transferase; Lithobates catesbeianus, Cyprinus carpio, Columba livia, Ictalurus punctatus, Chelydra serpentina, Colinus virginianus, Micropterus salmoides, Pituophis catenifer sayi, Sylvilagus floridanus, Lepus californicus, Phasianus colchicus, Odocoileus virginianus [Honas 2009]
- Fkgp; Arabidopsis thaliana [Kotake 2008, Villalobos 2015]
- FKP; Vitis vinifera, Bacteroides fragilis [Quirk 2012, Liu 2011, Liu 2012, Cheng 2014, Chin 2016]
- FKP (bifunctional enzyme with L-fucokinase/GDP-fucose diphosphorylase activities); Bacteroides fragilis [Liu 2019]
- FKP (the enzyme shows L-fucokinase and guanosine 5'-diphosphate-L-fucose pyrophosphorylase activities); Bacteroides fragilis [Ohashi 2017]
- fucokinase; Bacteroides fragilis [Chin 2016]
- fucokinase/L-fucose-1-P-guanylyltransferase; Bacteroides fragilis [Cheng 2014]
- fucokinase:GDP-fucose pyrophosphorylase; Vitis vinifera [Quirk 2012]
- Fuk; Rattus norvegicus, Mus musculus, Bacteroides fragilis, Mortierella alpina [Niittymaki 2006, Liu 2011, Wang 2016]
- L-fucokinase; Rattus norvegicus, Mus musculus, Lithobates catesbeianus, Cyprinus carpio, Columba livia, Ictalurus punctatus, Chelydra serpentina, Colinus virginianus, Micropterus salmoides, Pituophis catenifer sayi, Sylvilagus floridanus, Lepus californicus, Phasianus colchicus, Odocoileus virginianus, Mortierella alpina, Bacteroides fragilis [Niittymaki 2006, Honas 2009, Wang 2016, Ohashi 2017, Liu 2019]
- L-fucokinase/guanosine 5'-diphosphate-L-fucose pyrophosphorylase; Bacteroides fragilis [Liu 2011, Liu 2012]
- L-fucokinase/guanosine-5'-diphosphate-Fuc pyrophosphorylase; Bacteroides fragilis [Liu 2012]
- L-fucokinase:GDP-fucose pyrophosphorylase; Vitis vinifera [Quirk 2012]
- L-fucose kinase/GDP-L-fucose pyrophosphorylase; Arabidopsis thaliana [Villalobos 2015]

References:
[Ishihara 1968] Ishihara, H.; Massaro, D.J.; Heath, E.C. The metabolism of L-fucose. 3. The enzymatic synthesis of beta-L-fucose 1-phosphate (1968), J. Biol. Chem., 243, 1103-1109.
[Park 1998] Park, S.H.; Pastuszak, I.; Drake, R.; Elbein, A.D. Purification to apparent homogeneity and properties of pig kidney L-fucose kinase (1998), J. Biol. Chem., 273, 5685-5691.
[Hinderlich 2002] Hinderlich, S.; Berger, M.; Blume, A.; Chen, H.; Ghaderi, D.; Bauer, C. Identification of human L-fucose kinase amino acid sequence (2002), Biochem. Biophys. Res. Commun., 294, 650-654.
[Miller 2005] Miller, E.N.; Rupp, A.L.; Lindberg, M.K.; Wiese, T.J. Tissue distribution of L-fucokinase in rodents (2005), Comp. Biochem. Physiol. B, 140, 513-520.
[Niittymaki 2004] Niittymaki, J.; Mattila, P.; Roos, C.; Huopaniemi, L.; Sjoblom, S.; Renkonen, R. Cloning and expression of murine enzymes involved in the salvage pathway of GDP-L-fucose (2004), Eur. J. Biochem., 271, 78-86.
[Niittymaki 2006] Niittymaki, J.; Mattila, P.; Renkonen, R. Differential gene expression of GDP-L-fucose-synthesizing enzymes, GDP-fucose transporter and fucosyltransferase VII (2006), APMIS, 114, 539-548.
[Kotake 2008] Kotake, T.; Hojo, S.; Tajima, N.; Matsuoka, K.; Koyama, T.; Tsumuraya, Y. A bifunctional enzyme with L-fucokinase and GDP-L-fucose pyrophosphorylase activities salvages free L-fucose in Arabidopsis (2008), J. Biol. Chem., 283, 8125-8135.
[Honas 2009] Honas, B.J.; Glassman, U.M.; Wiese, T.J. Enzymatic activity of alpha-L-fucosidase and L-fucokinase across vertebrate animal species (2009), Comp. Biochem. Physiol. B, 153, 359-364.
[Quirk 2012] Quirk, S. Crystallization and preliminary X-ray characterization of the Vitis vinifera fucokinase:GDP-fucose pyrophosphorylase (2012), Acta Crystallogr. Sect. F, 68, 1109-1112.
[Liu 2011] Liu, T.W.; Ito, H.; Chiba, Y.; Kubota, T.; Sato, T.; Narimatsu, H. Functional expression of L-fucokinase/guanosine 5-diphosphate-L-fucose pyrophosphorylase from Bacteroides fragilis in Saccharomyces cerevisiae for the production of nucleotide sugars from exogenous monosaccharides (2011), Glycobiology, 21, 1228-1236.
[Liu 2012] Liu, T.W.; Kaji, H.; Togayachi, A.; Ito, H.; Sato, T.; Narimatsu, H. A chemoenzymatic approach toward the identification of fucosylated glycoproteins and mapping of N-glycan sites (2012), Glycobiology, 22, 630-637.
[Cheng 2014] Cheng, C.; Gu, J.; Su, J.; Ding, W.; Yin, J.; Liang, W.; Yu, X.; Ma, J.; Wang, P.G.; Xiao, Z.; Liu, Z.J. Crystallization, preliminary X-ray crystallographic and cryo-electron microscopy analysis of a bifunctional enzyme fucokinase/L-fucose-1-P-guanylyltransferase from Bacteroides fragilis (2014), Acta Crystallogr. Sect. F, 70, 1206-1210.
[Wang 2016] Wang, H.; Zhang, C.; Chen, H.; Yang, Q.; Zhou, X.; Gu, Z.; Zhang, H.; Chen, W.; Chen, Y.Q. Characterization of an fungal L-fucokinase involved in Mortierella alpina GDP-L-fucose salvage pathway (2016), Glycobiology, 26, 880-887.
[Villalobos 2015] Villalobos, J.A.; Yi, B.R.; Wallace, I.S. 2-Fluoro-L-fucose is a metabolically incorporated inhibitor of plant cell wall polysaccharide fucosylation (2015), PLoS ONE, 10, e0139091.
[Ohashi 2017] Ohashi, H.; Wahl, C.; Ohashi, T.; Elling, L.; Fujiyama, K. Effective synthesis of guanosine 5'-diphospho-beta-L-galactose using bacterial L-fucokinase/guanosine 5'-diphosphate-L-fucose pyrophosphorylase (2017), Adv. Synth. Catal., 359, 4227-4234 .
[Chin 2016] Chin, Y.W.; Seo, N.; Kim, J.H.; Seo, J.H. Metabolic engineering of Escherichia coli to produce 2-fucosyllactose via salvage pathway of guanosine 5-diphosphate (GDP)-L-fucose (2016), Biotechnol. Bioeng., 113, 2443-2452 .
[Liu 2019] Liu, Y.; Hu, H.; Wang, J.; Zhou, Q.; Wu, P.; Yan, N.; Wang, H.; Wu, J.; Sun, L. Cryo-EM structure of L-fucokinase/GDP-fucose pyrophosphorylase (FKP) in Bacteroides fragilis (2019), Protein Cell, 10, 365-369 .